Candidate Homo sapiens genes, from OCR of the figure and alias matching: EGFR, BRAF, PTEN, MYC, MTOR, EGF, STAT3, E2F1

Caption: EGFR signaling pathway scheme. (A) The cytoplasmic EGFR pathway is consisted of four major modules: RAS-BRAF-MEK-ERK-MYC, PI3K-AKT-mTOR, PLC-γ-CaMK/PKC and STAT3s. Activated pathways ensure the regulation of gene expression of cell proliferation, metastasis, chemoresistance and radioresistance. (B) The EGFR nuclear pathway can be activated by various ligands. Nuclear EGFR contributes to the increased expression of cyclin D1 and B-Myb, thereby contributing to the acceleration of the G1/S cell cycle, and by increasing the expression of iNOS, it contributes to tumor proliferation and metastasis. Following DNA damage and oxidative/heat stress, EGFR enters the cell nucleus and interacts with DNA-PK, leading to DNA repair mechanisms and radioresistance. RAS: rat sarcoma virus, BRAF: v-Raf murine sarcoma viral oncogene homolog B1, MEK: mitogen-activated protein kinase, ERK: extracellular signal-regulated kinase, MYC: myelocytoma proto-oncogene, PI3K: phosphatidylinositol 3-kinase, AKT: protein kinase B, mTOR: mammalian target of rapamycin, PLC-γ: phospholipase C, γ isoform, CaMK/PKC: calcium/calmodulin-dependent kinases/protein kinase C, STAT3: signal transducer and activator of transcription 3, PTEN: phosphatase and tensin homolog, E2F1: E2F transcription factor 1, DNA-PK: DNA-dependent protein kinase, PIP2: phosphatidylinositol 4,5-bisphosphate, IP3: inositol 1,4,5-trisphosphate, DAG: 1,2-diacylglycerol
Paper: Dynamic Multilevel Regulation of EGFR, KRAS, and MYC Oncogenes: Driving Cancer Cell Proliferation Through (Epi)Genetic and Post-Transcriptional/Translational Pathways. Mario Seres, et al. Cancers (Basel). 2025 Jan;17(2). PMC11763799, F1
Pathway figure: EGFR signaling pathway scheme
